# acarbose 7IV-phosphotransferase
KEGG ortholog K19978
Symbol: acbK
EC: 2.7.1.187

[Reactions catalysed]
ATP + Acarbose <=> ADP + Acarbose 7IV-phosphate (R11184)

[Pathways]
Acarbose and validamycin biosynthesis (map00525)
Biosynthesis of secondary metabolites (map01110)

[Functional classification]
Enzymes > 2. Transferases > 2.7  Transferring phosphorus-containing groups > 2.7.1  Phosphotransferases with an alcohol group as acceptor > 2.7.1.187  acarbose 7IV-phosphotransferase

[Cross-references]
COG: COG0524

[References]
Zhang CS et al. Biosynthesis of the C(7)-cyclitol moiety of acarbose in Actinoplanes species SE50/110. 7-O-phosphorylation of the initial cyclitol precursor leads to proposal of a new biosynthetic pathway. J Biol Chem 277:22853-62 (2002) doi:10.1074/jbc.M202375200
